# Sema1a
Organism: Drosophila melanogaster
Protein name: Semaphorin-1A

Receptors in cell-cell communication lists:
1. PlexA: listed by FlyPhoneDB, FlyPhoneDB2; other; high rank; annotation
2. otk (Tyrosine-protein kinase-like otk): listed by FlyPhoneDB, FlyPhoneDB2; other; high rank; annotation
3. PlexB (Plexin-B): listed by FlyPhoneDB2; other; moderate rank; prediction
4. Pvr: listed by FlyPhoneDB2; other; moderate rank; prediction